Organism: Hydrogenovibrio crunogenus (strain DSM 25203 / XCL-2) (Thiomicrospira crunogena)

Sub-pathway: LL-2,6-diaminopimelate from (S)-tetrahydrodipicolinate (succinylase route)
Step 3 of 3: Succinyl-diaminopimelate desuccinylase, gene dapE (Tcr_1291), UniProt Q31G37, EC 3.5.1.18
  N-succinyl-(2S,6S)-2,6-diaminopimelate + H2O = (2S,6S)-2,6-diaminopimelate + succinate [RHEA:22608]
  Cofactors: Zn(2+), Co(2+)
  Evidence for the pathway: by sequence model

Pathway: L-lysine biosynthesis via DAP pathway (amino-acid biosynthesis) in Hydrogenovibrio crunogenus (strain DSM 25203 / XCL-2) (Thiomicrospira crunogena).
